(24S)-Cholest-5-ene-3beta,7alpha,24-triol (cpd11198) in ModelSEED biochemistry

formula C27H46O3, charge 0, mass 418.0; SMILES CC(C)[C@@H](O)CC[C@@H](C)[C@H]1CC[C@H]2[C@@H]3[C@H](O)C=C4C[C@@H](O)CC[C@]4(C)[C@H]3CC[C@]12C; InChIKey ZNCHPOYZMVVJCK-LIZWOPGQSA-N

Synonyms: (24S)-7alpha-dihydroxycholesterol; (24S)-cholest-5-ene-3-beta,7-alpha,24-triol; 5-Cholesten-3beta,7alpha,24(S)-triol

KEGG C15518; MetaCyc CPD-18813; ChEBI 37640; BiGG xoltri24

Formed in:
- NADPH + O2 + H+ + Cerebrosterol => H2O + NADP + (24S)-Cholest-5-ene-3beta,7alpha,24-triol (rxn04987, EC 1.14.13.99)
- O2 + Cerebrosterol + Reduced flavin <=> H2O + H+ + (24S)-Cholest-5-ene-3beta,7alpha,24-triol + Flavin (rxn44422, EC 1.14.14.26)
- O2 + Cerebrosterol + reduced [NADPH--hemoprotein reductase] <=> H2O + H+ + (24S)-Cholest-5-ene-3beta,7alpha,24-triol + oxidized [NADPH--hemoprotein reductase] (rxn52218)
- O2 + 7alpha-Hydroxycholesterol + reduced [NADPH--hemoprotein reductase] <=> H2O + H+ + (24S)-Cholest-5-ene-3beta,7alpha,24-triol + oxidized [NADPH--hemoprotein reductase] (rxn52270)
Consumed in:
- NAD + (24S)-Cholest-5-ene-3beta,7alpha,24-triol <=> NADH + H+ + 7alpha,24-Dihydroxy-4-cholesten-3-one (rxn14319, EC 1.1.1.181)
- NAD + (24S)-Cholest-5-ene-3beta,7alpha,24-triol <=> NADH + H+ + (24S)-7alpha,24-dihydroxycholest-4-en-3-one (rxn52418)